orotidine-5'-phosphate decarboxylase
Rhea reaction RHEA:11596 (part 2 of 3)

Enzyme classification: EC 4.1.1.23, orotidine-5'-phosphate decarboxylase
Equation: orotidine 5'-phosphate + H(+) = UMP + CO2
Left side:
- orotidine 5'-phosphate [orotidine 5'-phosphate(3−)]: CHEBI:57538; formula C10H10N2O11P, charge -3; SMILES O=C([O-])c1cc(=O)[nH]c(=O)n1[C@@H]1O[C@H](COP(=O)([O-])[O-])[C@@H](O)[C@H]1O
- H(+) [hydron]: CHEBI:15378; formula H, charge 1; SMILES [H+]
Right side:
- UMP [uridine 5'-monophosphate(2−)]: CHEBI:57865; formula C9H11N2O9P, charge -2; SMILES O=c1ccn([C@@H]2O[C@H](COP(=O)([O-])[O-])[C@@H](O)[C@H]2O)c(=O)[nH]1
- CO2 [carbon dioxide]: CHEBI:16526; formula CO2, charge 0; SMILES O=C=O
Reaction SMILES (left to right): O=C1C=C(C(=O)[O-])N([C@@H]2O[C@H](COP(=O)([O-])[O-])[C@@H](O)[C@H]2O)C(=O)N1.[H+]>>O=C1C=CN([C@@H]2O[C@H](COP(=O)([O-])[O-])[C@@H](O)[C@H]2O)C(=O)N1.O=C=O
Status: approved, chemically balanced.
Gene Ontology function: GO:0004590 orotidine-5'-phosphate decarboxylase activity
Cross-references: M-CSA M0050; EcoCyc OROTPDECARB-RXN; MetaCyc OROTPDECARB-RXN; Reactome R-HSA-73564.6; KEGG R00965

- Geobacter metallireducens (strain ATCC 53774 / DSM 7210 / GS-15): pyrF, Orotidine 5'-phosphate decarboxylase (Q39VY5; by sequence model)
- Geobacter sp. (strain M21): pyrF, Orotidine 5'-phosphate decarboxylase (C6E497; by sequence model)
- Geobacter sulfurreducens (strain ATCC 51573 / DSM 12127 / PCA): pyrF, Orotidine 5'-phosphate decarboxylase (Q74D58; by sequence model)
- Geotalea daltonii (strain DSM 22248 / JCM 15807 / FRC-32) (Geobacter daltonii): pyrF, Orotidine 5'-phosphate decarboxylase (B9LZK2; by sequence model)
- Geotalea uraniireducens (strain Rf4) (Geobacter uraniireducens): pyrF, Orotidine 5'-phosphate decarboxylase (A5G5A2; by sequence model)
- Gillisella ampelina (strain ATCC BAA-846 / DSM 112012 / S4) (Agrobacterium vitis): pyrF, Orotidine 5'-phosphate decarboxylase (B9JZC0; by sequence model)
- Glaesserella parasuis serovar 5 (strain SH0165) (Haemophilus parasuis): pyrF, Orotidine 5'-phosphate decarboxylase (B8F472; by sequence model)
- Gloeobacter violaceus (strain ATCC 29082 / PCC 7421): pyrF, Orotidine 5'-phosphate decarboxylase (Q7NK22; by sequence model)
- Gloeothece citriformis (strain PCC 7424) (Cyanothece sp. (strain PCC 7424)): pyrF, Orotidine 5'-phosphate decarboxylase (B7KL53; by sequence model)
- Gluconobacter oxydans (strain 621H) (Gluconobacter suboxydans): pyrF, Orotidine 5'-phosphate decarboxylase (Q5FNS8; by sequence model)
- Haemophilus ducreyi (strain 35000HP / ATCC 700724): pyrF, Orotidine 5'-phosphate decarboxylase (Q7VLR5; by sequence model)
- Haemophilus influenzae (strain 86-028NP): pyrF, Orotidine 5'-phosphate decarboxylase (Q4QJV1; by sequence model)
- Haemophilus influenzae (strain ATCC 51907 / DSM 11121 / KW20 / Rd): pyrF, Orotidine 5'-phosphate decarboxylase (P43812; by sequence model)
- Haemophilus influenzae (strain PittEE): pyrF, Orotidine 5'-phosphate decarboxylase (A5UBN7; by sequence model)
- Hahella chejuensis (strain KCTC 2396): pyrF, Orotidine 5'-phosphate decarboxylase (Q2SCG0; by sequence model)
- Halalkalibacterium halodurans (strain ATCC BAA-125 / DSM 18197 / FERM 7344 / JCM 9153 / C-125) (Bacillus halodurans): pyrF, Orotidine 5'-phosphate decarboxylase (Q9K9W2; by sequence model)
- Haloarcula marismortui (strain ATCC 43049 / DSM 3752 / JCM 8966 / VKM B-1809) (Halobacterium marismortui): pyrF, Orotidine 5'-phosphate decarboxylase (Q5V216; by sequence model)
- Halobacterium salinarum (strain ATCC 29341 / DSM 671 / R1): pyrF, Orotidine 5'-phosphate decarboxylase (B0R642; by sequence model)
- Halobacterium salinarum (strain ATCC 700922 / JCM 11081 / NRC-1) (Halobacterium halobium): pyrF, Orotidine 5'-phosphate decarboxylase (Q9P9M3)
- Halorhodospira halophila (strain DSM 244 / SL1) (Ectothiorhodospira halophila (strain DSM 244 / SL1)): pyrF, Orotidine 5'-phosphate decarboxylase (A1WUI3; by sequence model)
- Halorubrum lacusprofundi (strain ATCC 49239 / DSM 5036 / JCM 8891 / ACAM 34): pyrF, Orotidine 5'-phosphate decarboxylase (B9LP84; by sequence model)
- Hapsidospora chrysogena (Acremonium chrysogenum): PYR4, Orotidine 5'-phosphate decarboxylase (P14017; by sequence model)
- Helicobacter pylori (strain ATCC 700392 / 26695) (Campylobacter pylori): pyrF, Orotidine 5'-phosphate decarboxylase (P56155; by sequence model)
- Helicobacter pylori (strain J99 / ATCC 700824) (Campylobacter pylori J99): pyrF, Orotidine 5'-phosphate decarboxylase (Q9ZN53; by sequence model)
- Helicobacter pylori (strain P12): pyrF, Orotidine 5'-phosphate decarboxylase (B6JPA4; by sequence model)
- Helicobacter pylori (strain Shi470): pyrF, Orotidine 5'-phosphate decarboxylase (B2UW09; by sequence model)
- Heliobacterium modesticaldum (strain ATCC 51547 / Ice1): pyrF, Orotidine 5'-phosphate decarboxylase (B0TDZ7; by sequence model)
- Herminiimonas arsenicoxydans: pyrF, Orotidine 5'-phosphate decarboxylase (A4G2V0; by sequence model)
- Herpetosiphon aurantiacus (strain ATCC 23779 / DSM 785 / 114-95): pyrF, Orotidine 5'-phosphate decarboxylase (A9B3C5; by sequence model)
- Hydrogenovibrio crunogenus (strain DSM 25203 / XCL-2) (Thiomicrospira crunogena): pyrF, Orotidine 5'-phosphate decarboxylase (Q31GC7; by sequence model)
- Idiomarina loihiensis (strain ATCC BAA-735 / DSM 15497 / L2-TR): pyrF, Orotidine 5'-phosphate decarboxylase (Q5QZ42; by sequence model)
- Jannaschia sp. (strain CCS1): pyrF, Orotidine 5'-phosphate decarboxylase (Q28K56; by sequence model)
- Janthinobacterium sp. (strain Marseille) (Minibacterium massiliensis): pyrF, Orotidine 5'-phosphate decarboxylase (A6SVJ9; by sequence model)
- Klebsiella variicola (strain 342) (Klebsiella pneumoniae): pyrF, Orotidine 5'-phosphate decarboxylase (B5XS09; by sequence model)
- Kluyveromyces lactis (strain ATCC 8585 / CBS 2359 / DSM 70799 / NBRC 1267 / NRRL Y-1140 / WM37) (Yeast) (Candida sphaerica): URA3, Orotidine 5'-phosphate decarboxylase (P07922; by sequence model)
- Kluyveromyces marxianus (Yeast) (Candida kefyr): URA3, Orotidine 5'-phosphate decarboxylase (P41769; by sequence model)
- Kodamaea ohmeri (Yeast) (Yamadazyma ohmeri): URA3, Orotidine 5'-phosphate decarboxylase (P48844; by sequence model)
- Komagataella pastoris (Yeast) (Pichia pastoris): URA3, Orotidine 5'-phosphate decarboxylase (Q9C1J2; by sequence model)
- Lactiplantibacillus plantarum (strain ATCC BAA-793 / NCIMB 8826 / WCFS1) (Lactobacillus plantarum): pyrF, Orotidine 5'-phosphate decarboxylase (P77888; by sequence model)
- Lactobacillus acidophilus (strain ATCC 700396 / NCK56 / N2 / NCFM): pyrF, Orotidine 5'-phosphate decarboxylase (Q5FJB3; by sequence model)
- Lactobacillus delbrueckii subsp. bulgaricus (strain ATCC 11842 / DSM 20081 / BCRC 10696 / JCM 1002 / NBRC 13953 / NCIMB 11778 / NCTC 12712 / WDCM 00102 / Lb 14): pyrF, Orotidine 5'-phosphate decarboxylase (Q1G991; by sequence model)
- Lactobacillus delbrueckii subsp. bulgaricus (strain ATCC BAA-365 / Lb-18): pyrF, Orotidine 5'-phosphate decarboxylase (Q049E0; by sequence model)
- Lactobacillus gasseri (strain ATCC 33323 / DSM 20243 / BCRC 14619 / CIP 102991 / JCM 1131 / KCTC 3163 / NCIMB 11718 / NCTC 13722 / AM63): pyrF, Orotidine 5'-phosphate decarboxylase (Q043A6; by sequence model)
- Lactobacillus johnsonii (strain CNCM I-12250 / La1 / NCC 533): pyrF, Orotidine 5'-phosphate decarboxylase (Q74J28; by sequence model)
- Lactococcus lactis subsp. cremoris (strain MG1363): pyrF, Orotidine 5'-phosphate decarboxylase (P50924; by sequence model)
- Lactococcus lactis subsp. cremoris (strain SK11): pyrF, Orotidine 5'-phosphate decarboxylase (Q02YJ4; by sequence model)
- Lactococcus lactis subsp. lactis (strain IL1403) (Streptococcus lactis): pyrF, Orotidine 5'-phosphate decarboxylase (Q9CFW9; by sequence model)
- Laribacter hongkongensis (strain HLHK9): pyrF, Orotidine 5'-phosphate decarboxylase (C1D549; by sequence model)
- Latilactobacillus sakei subsp. sakei (strain 23K) (Lactobacillus sakei subsp. sakei): pyrF, Orotidine 5'-phosphate decarboxylase (Q38X21; by sequence model)
- Lawsonia intracellularis (strain PHE/MN1-00): pyrF, Orotidine 5'-phosphate decarboxylase (Q1MRK9; by sequence model)
- Legionella pneumophila (strain Corby): pyrF, Orotidine 5'-phosphate decarboxylase (A5IBR7; by sequence model)
- Legionella pneumophila (strain Lens): pyrF, Orotidine 5'-phosphate decarboxylase (Q5WWS3; by sequence model)
- Legionella pneumophila (strain Paris): pyrF, Orotidine 5'-phosphate decarboxylase (Q5X5E0; by sequence model)
- Legionella pneumophila subsp. pneumophila (strain Philadelphia 1 / ATCC 33152 / DSM 7513): pyrF, Orotidine 5'-phosphate decarboxylase (Q5ZVL5; by sequence model)
- Leptospira borgpetersenii serovar Hardjo-bovis (strain JB197): pyrF, Orotidine 5'-phosphate decarboxylase (Q04NB4; by sequence model)
- Leptospira borgpetersenii serovar Hardjo-bovis (strain L550): pyrF, Orotidine 5'-phosphate decarboxylase (Q04WJ4; by sequence model)
- Leptospira interrogans serogroup Icterohaemorrhagiae serovar Lai (strain 56601): pyrF, Orotidine 5'-phosphate decarboxylase (Q8EXA4; by sequence model)
- Leptothrix cholodnii (strain ATCC 51168 / LMG 8142 / SP-6) (Leptothrix discophora (strain SP-6)): pyrF, Orotidine 5'-phosphate decarboxylase (B1XXP1; by sequence model)
- Ligilactobacillus salivarius (strain UCC118) (Lactobacillus salivarius): pyrF, Orotidine 5'-phosphate decarboxylase (Q1WTX2; by sequence model)
- Listeria innocua serovar 6a (strain ATCC BAA-680 / CLIP 11262): pyrF, Orotidine 5'-phosphate decarboxylase (Q92AH6; by sequence model)
- Listeria monocytogenes serotype 4a (strain HCC23): pyrF, Orotidine 5'-phosphate decarboxylase (B8DDS0; by sequence model)
- Listeria monocytogenes serotype 4b (strain CLIP80459): pyrF, Orotidine 5'-phosphate decarboxylase (C1KWD1; by sequence model)
- Listeria monocytogenes serotype 4b (strain F2365): pyrF, Orotidine 5'-phosphate decarboxylase (Q71YI4; by sequence model)
- Listeria monocytogenes serovar 1/2a (strain ATCC BAA-679 / EGD-e): pyrF, Orotidine 5'-phosphate decarboxylase (P58641; by sequence model)
- Listeria welshimeri serovar 6b (strain ATCC 35897 / DSM 20650 / CCUG 15529 / CIP 8149 / NCTC 11857 / SLCC 5334 / V8): pyrF, Orotidine 5'-phosphate decarboxylase (A0AJT7; by sequence model)
- Lodderomyces parapsilosis (Yeast) (Candida parapsilosis): URA3, Orotidine 5'-phosphate decarboxylase (Q12595; by sequence model)
- Lysinibacillus sphaericus (strain C3-41): pyrF, Orotidine 5'-phosphate decarboxylase (B1HQC3; by sequence model)
- Magnusiomyces magnusii (Yeast) (Dipodascus magnusii): URA3, Orotidine 5'-phosphate decarboxylase (Q12604; by sequence model)
- Malacoplasma penetrans (strain HF-2) (Mycoplasma penetrans): pyrF, Orotidine 5'-phosphate decarboxylase (Q8EUY3; by sequence model)
- Mannheimia succiniciproducens (strain KCTC 0769BP / MBEL55E): pyrF, Orotidine 5'-phosphate decarboxylase (Q65SI1; by sequence model)
- Maridesulfovibrio salexigens (strain ATCC 14822 / DSM 2638 / NCIMB 8403 / VKM B-1763) (Desulfovibrio salexigens): pyrF, Orotidine 5'-phosphate decarboxylase (C6BZZ8; by sequence model)
- Marinobacter nauticus (strain ATCC 700491 / DSM 11845 / VT8) (Marinobacter aquaeolei): pyrF, Orotidine 5'-phosphate decarboxylase (A1TZF4; by sequence model)
- Marinomonas sp. (strain MWYL1): pyrF, Orotidine 5'-phosphate decarboxylase (A6W097; by sequence model)
- Maudiozyma exigua (Yeast) (Kazachstania exigua): URA4, Orotidine 5'-phosphate decarboxylase (Q9Y726; by sequence model)
- Mesorhizobium japonicum (strain LMG 29417 / CECT 9101 / MAFF 303099) (Mesorhizobium loti (strain MAFF 303099)): pyrF, Orotidine 5'-phosphate decarboxylase (Q98DD5; by sequence model)
- Methanocaldococcus jannaschii (strain ATCC 43067 / DSM 2661 / JAL-1 / JCM 10045 / NBRC 100440) (Methanococcus jannaschii): pyrF, Orotidine 5'-phosphate decarboxylase (Q57700; by sequence model)
- Methanococcoides burtonii (strain DSM 6242 / NBRC 107633 / OCM 468 / ACE-M): pyrF, Orotidine 5'-phosphate decarboxylase (Q12X87; by sequence model)
- Methanococcus maripaludis (strain C6 / ATCC BAA-1332): pyrF, Orotidine 5'-phosphate decarboxylase (A9A6C3; by sequence model)
- Methanococcus maripaludis (strain DSM 14266 / JCM 13030 / NBRC 101832 / S2 / LL): pyrF, Orotidine 5'-phosphate decarboxylase (Q6LZM2; by sequence model)
- Methanosarcina acetivorans (strain ATCC 35395 / DSM 2834 / JCM 12185 / C2A): pyrF, Orotidine 5'-phosphate decarboxylase (Q8TS37; by sequence model)
- Methanosarcina barkeri (strain Fusaro / DSM 804): pyrF, Orotidine 5'-phosphate decarboxylase (Q46GE2; by sequence model)
- Methanosarcina mazei (strain ATCC BAA-159 / DSM 3647 / Goe1 / Go1 / JCM 11833 / OCM 88) (Methanosarcina frisia): pyrF, Orotidine 5'-phosphate decarboxylase (Q8PV88; by sequence model)
- Methanosarcina thermophila: pyrF, Orotidine 5'-phosphate decarboxylase (Q977X5; by sequence model)
- Methanosphaera stadtmanae (strain ATCC 43021 / DSM 3091 / JCM 11832 / MCB-3): pyrF, Orotidine 5'-phosphate decarboxylase (Q2NHA5; by sequence model)
- Methanothermobacter thermautotrophicus (strain ATCC 29096 / DSM 1053 / JCM 10044 / NBRC 100330 / Delta H) (Methanobacterium thermoautotrophicum): pyrF, Orotidine 5'-phosphate decarboxylase (O26232)
- Methylacidiphilum infernorum (isolate V4) (Methylokorus infernorum (strain V4)): pyrF, Orotidine 5'-phosphate decarboxylase (B3DVI6; by sequence model)
- Methylibium petroleiphilum (strain ATCC BAA-1232 / LMG 22953 / PM1): pyrF, Orotidine 5'-phosphate decarboxylase (A2SLY9; by sequence model)
- Methylobacterium nodulans (strain LMG 21967 / CNCM I-2342 / ORS 2060): pyrF, Orotidine 5'-phosphate decarboxylase (B8IFW8; by sequence model)
- Methylobacterium radiotolerans (strain ATCC 27329 / DSM 1819 / JCM 2831 / NBRC 15690 / NCIMB 10815 / 0-1): pyrF, Orotidine 5'-phosphate decarboxylase (B1M7M3; by sequence model)
- Methylobacterium sp. (strain 4-46): pyrF, Orotidine 5'-phosphate decarboxylase (B0UL68; by sequence model)
- Methylococcus capsulatus (strain ATCC 33009 / NCIMB 11132 / Bath): pyrF, Orotidine 5'-phosphate decarboxylase (Q609Y2; by sequence model)
- Methylorubrum extorquens (strain CM4 / NCIMB 13688) (Methylobacterium extorquens): pyrF, Orotidine 5'-phosphate decarboxylase (B7KUF7; by sequence model)
- Methylorubrum extorquens (strain PA1) (Methylobacterium extorquens): pyrF, Orotidine 5'-phosphate decarboxylase (A9W2W3; by sequence model)
- Methylorubrum populi (strain ATCC BAA-705 / NCIMB 13946 / BJ001) (Methylobacterium populi): pyrF, Orotidine 5'-phosphate decarboxylase (B1ZFB1; by sequence model)
- Moorella thermoacetica (strain ATCC 39073 / JCM 9320): pyrF, Orotidine 5'-phosphate decarboxylase (Q2RK39; by sequence model)
- Mucor circinelloides f. lusitanicus (Mucor racemosus var. lusitanicus): pyrG, Orotidine 5'-phosphate decarboxylase (P32431; by sequence model)
- Mus musculus (Mouse): Umps, Uridine 5'-monophosphate synthase (P13439; physiological direction left-to-right; by similarity)
- Mycobacterium avium (strain 104): pyrF, Orotidine 5'-phosphate decarboxylase (A0QI32; by sequence model)
- Mycobacterium bovis (strain ATCC BAA-935 / AF2122/97): pyrF, Orotidine 5'-phosphate decarboxylase (P0A5M7)
- Mycobacterium bovis (strain BCG / Pasteur 1173P2): pyrF, Orotidine 5'-phosphate decarboxylase (A1KIH4; by sequence model)
- Mycobacterium bovis (strain BCG / Tokyo 172 / ATCC 35737 / TMC 1019): pyrF, Orotidine 5'-phosphate decarboxylase (C1AN30; by sequence model)
- Mycobacterium leprae (strain Br4923): pyrF, Orotidine 5'-phosphate decarboxylase (B8ZUL5; by sequence model)
- Mycobacterium leprae (strain TN): pyrF, Orotidine 5'-phosphate decarboxylase (Q9CCR1)
- Mycobacterium marinum (strain ATCC BAA-535 / M): pyrF, Orotidine 5'-phosphate decarboxylase (B2HP45; by sequence model)
- Mycobacterium tuberculosis (strain ATCC 25177 / H37Ra): pyrF, Orotidine 5'-phosphate decarboxylase (A5U287; by sequence model)
- Mycobacterium tuberculosis (strain ATCC 25618 / H37Rv): pyrF, Orotidine 5'-phosphate decarboxylase (P9WIU3)
- Mycobacterium tuberculosis (strain CDC 1551 / Oshkosh): pyrF, Orotidine 5'-phosphate decarboxylase (P9WIU2)
- Mycobacterium ulcerans (strain Agy99): pyrF, Orotidine 5'-phosphate decarboxylase (A0PPJ3; by sequence model)
- Mycolicibacterium paratuberculosis (strain ATCC BAA-968 / K-10) (Mycobacterium paratuberculosis): pyrF, Orotidine 5'-phosphate decarboxylase (Q741H0; by sequence model)
- Mycolicibacterium smegmatis (strain ATCC 700084 / mc(2)155) (Mycobacterium smegmatis): pyrF, Orotidine 5'-phosphate decarboxylase (O08323)
- Mycolicibacterium vanbaalenii (strain DSM 7251 / JCM 13017 / BCRC 16820 / KCTC 9966 / NRRL B-24157 / PYR-1) (Mycobacterium vanbaalenii): pyrF, Orotidine 5'-phosphate decarboxylase (A1T8H2; by sequence model)
- Mycosarcoma maydis (Corn smut fungus) (Ustilago maydis): PYR6, Orotidine 5'-phosphate decarboxylase (P15188; by sequence model)
- Myxococcus xanthus (strain DK1622): pyrF, Orotidine 5'-phosphate decarboxylase (P24220)
- Naegleria gruberi (Amoeba): UMP, Uridine 5'-monophosphate synthase (Q25566; physiological direction left-to-right; by similarity)
- Natronomonas pharaonis (strain ATCC 35678 / DSM 2160 / CIP 103997 / JCM 8858 / NBRC 14720 / NCIMB 2260 / Gabara) (Halobacterium pharaonis): pyrF, Orotidine 5'-phosphate decarboxylase (Q3ISC9; by sequence model)
- Nautilia profundicola (strain ATCC BAA-1463 / DSM 18972 / AmH): pyrF, Orotidine 5'-phosphate decarboxylase (B9L788; by sequence model)
- Neisseria gonorrhoeae (strain ATCC 700825 / FA 1090): pyrF, Orotidine 5'-phosphate decarboxylase (Q5F9J2; by sequence model)
- Neisseria gonorrhoeae (strain NCCP11945): pyrF, Orotidine 5'-phosphate decarboxylase (B4RKA3; by sequence model)
- Neisseria meningitidis serogroup A / serotype 4A (strain DSM 15465 / Z2491): pyrF, Orotidine 5'-phosphate decarboxylase (Q9JV18; by sequence model)
- Neisseria meningitidis serogroup B (strain ATCC BAA-335 / MC58): pyrF, Orotidine 5'-phosphate decarboxylase (Q9K005; by sequence model)
- Neisseria meningitidis serogroup C (strain 053442): pyrF, Orotidine 5'-phosphate decarboxylase (A9M3Q3; by sequence model)
- Neisseria meningitidis serogroup C / serotype 2a (strain ATCC 700532 / DSM 15464 / FAM18): pyrF, Orotidine 5'-phosphate decarboxylase (A1KT74; by sequence model)
- Neurospora crassa (strain ATCC 24698 / 74-OR23-1A / CBS 708.71 / DSM 1257 / FGSC 987): pyr-4, Orotidine 5'-phosphate decarboxylase (P05035; by sequence model)
- Nicotiana tabacum (Common tobacco): PYR5-6, Uridine 5'-monophosphate synthase (Q42942)
- Nitratidesulfovibrio vulgaris (strain ATCC 29579 / DSM 644 / CCUG 34227 / NCIMB 8303 / VKM B-1760 / Hildenborough) (Desulfovibrio vulgaris): pyrF, Orotidine 5'-phosphate decarboxylase (Q72DM8; by sequence model)
- Nitratidesulfovibrio vulgaris (strain DP4) (Desulfovibrio vulgaris): pyrF, Orotidine 5'-phosphate decarboxylase (A1VF83; by sequence model)
- Nitratidesulfovibrio vulgaris (strain DSM 19637 / Miyazaki F) (Desulfovibrio vulgaris): pyrF, Orotidine 5'-phosphate decarboxylase (B8DKC9; by sequence model)
- Nitratiruptor sp. (strain SB155-2): pyrF, Orotidine 5'-phosphate decarboxylase (A6Q2C1; by sequence model)
- Nitrobacter hamburgensis (strain DSM 10229 / NCIMB 13809 / X14): pyrF, Orotidine 5'-phosphate decarboxylase (Q1QMP2; by sequence model)
- Nitrobacter winogradskyi (strain ATCC 25391 / DSM 10237 / CIP 104748 / NCIMB 11846 / Nb-255): pyrF, Orotidine 5'-phosphate decarboxylase (Q3SRG9; by sequence model)
- Nitrosococcus oceani (strain ATCC 19707 / BCRC 17464 / JCM 30415 / NCIMB 11848 / C-107): pyrF, Orotidine 5'-phosphate decarboxylase (Q3J8N5; by sequence model)
- Nitrosomonas europaea (strain ATCC 19718 / CIP 103999 / KCTC 2705 / NBRC 14298): pyrF, Orotidine 5'-phosphate decarboxylase (Q82TD8; by sequence model)
- Nitrosomonas eutropha (strain DSM 101675 / C91 / Nm57): pyrF, Orotidine 5'-phosphate decarboxylase (Q0AIZ1; by sequence model)
- Nitrosospira multiformis (strain ATCC 25196 / NCIMB 11849 / C 71): pyrF, Orotidine 5'-phosphate decarboxylase (Q2Y7B1; by sequence model)
- Nocardioides sp. (strain ATCC BAA-499 / JS614): pyrF, Orotidine 5'-phosphate decarboxylase (A1SJF3; by sequence model)
- Nostoc sp. (strain PCC 7120 / SAG 25.82 / UTEX 2576): pyrF, Orotidine 5'-phosphate decarboxylase (P58639; by sequence model); pyrFE, Bifunctional enzyme PyrF/PyrE (Q8YSY4)
- Novosphingobium aromaticivorans (strain ATCC 700278 / DSM 12444 / CCUG 56034 / CIP 105152 / NBRC 16084 / F199): pyrF, Orotidine 5'-phosphate decarboxylase (Q2G8S2; by sequence model)
- Oceanobacillus iheyensis (strain DSM 14371 / CIP 107618 / JCM 11309 / KCTC 3954 / HTE831): pyrF, Orotidine 5'-phosphate decarboxylase (Q8ER36; by sequence model)
- Oenococcus oeni (strain ATCC BAA-331 / PSU-1): pyrF, Orotidine 5'-phosphate decarboxylase (Q04H28; by sequence model)
- Oleidesulfovibrio alaskensis (strain ATCC BAA-1058 / DSM 17464 / G20) (Desulfovibrio alaskensis): pyrF, Orotidine 5'-phosphate decarboxylase (Q30XT2; by sequence model)
- Opitutus terrae (strain DSM 11246 / JCM 15787 / PB90-1): pyrF, Orotidine 5'-phosphate decarboxylase (B1ZSC4; by sequence model)
- Oryza sativa subsp. japonica (Rice): UMPS2, Uridine 5'-monophosphate synthase (Q8RZA1); UMPS1, Uridine 5'-monophosphate synthase (Q9LDN2)
- Pachysolen tannophilus (Yeast): URA3, Orotidine 5'-phosphate decarboxylase (O93864; by sequence model)
- Parabacteroides distasonis (strain ATCC 8503 / DSM 20701 / CIP 104284 / JCM 5825 / NCTC 11152): pyrF, Orotidine 5'-phosphate decarboxylase (A6LDS0; by sequence model)
- Paracidovorax citrulli (strain AAC00-1) (Acidovorax citrulli): pyrF, Orotidine 5'-phosphate decarboxylase (A1TW93; by sequence model)
- Paracoccidioides brasiliensis: URA3, Orotidine 5'-phosphate decarboxylase (Q9C131; by sequence model)
- Paramagnetospirillum magneticum (strain ATCC 700264 / AMB-1) (Magnetospirillum magneticum): pyrF, Orotidine 5'-phosphate decarboxylase (Q2W019; by sequence model)
- Parasynechococcus marenigrum (strain WH8102): pyrF, Orotidine 5'-phosphate decarboxylase (Q7U8P3; by sequence model)
- Pasteurella multocida (strain Pm70): pyrF, Orotidine 5'-phosphate decarboxylase (Q9CMM1; by sequence model)
- Pectobacterium atrosepticum (strain SCRI 1043 / ATCC BAA-672) (Erwinia carotovora subsp. atroseptica): pyrF, Orotidine 5'-phosphate decarboxylase (Q6D5T3; by sequence model)
- Pectobacterium carotovorum subsp. carotovorum (strain PC1): pyrF, Orotidine 5'-phosphate decarboxylase (C6DK13; by sequence model)
- Pelobacter propionicus (strain DSM 2379 / NBRC 103807 / OttBd1): pyrF, Orotidine 5'-phosphate decarboxylase (A1APM0; by sequence model)
- Penicillium camemberti: pyrG, Orotidine 5'-phosphate decarboxylase (Q7Z8L4; by sequence model)
- Penicillium chrysogenum (Penicillium notatum): pyrG, Orotidine 5'-phosphate decarboxylase (P09463; by sequence model)
- Penicillium nalgiovense: pyrG, Orotidine 5'-phosphate decarboxylase (Q8J269; by sequence model)
- Petasospora fabianii (Yeast) (Hansenula fabianii): URA3, Orotidine 5'-phosphate decarboxylase (P79075; by sequence model)
- Petrotoga mobilis (strain DSM 10674 / SJ95): pyrF, Orotidine 5'-phosphate decarboxylase (A9BJH6; by sequence model)
- Phocaeicola vulgatus (strain ATCC 8482 / DSM 1447 / JCM 5826 / CCUG 4940 / NBRC 14291 / NCTC 11154) (Bacteroides vulgatus): pyrF, Orotidine 5'-phosphate decarboxylase (A6KWL1; by sequence model)
- Photobacterium profundum (strain SS9): pyrF, Orotidine 5'-phosphate decarboxylase (Q6LPE7; by sequence model)
- Photorhabdus laumondii subsp. laumondii (strain DSM 15139 / CIP 105565 / TT01) (Photorhabdus luminescens subsp. laumondii): pyrF, Orotidine 5'-phosphate decarboxylase (Q7N4C1; by sequence model)
- Phycomyces blakesleeanus (strain ATCC 8743b / DSM 1359 / FGSC 10004 / NBRC 33097 / NRRL 1555): pyrG, Orotidine 5'-phosphate decarboxylase (P21593; by sequence model)
- Pichia angusta (Yeast) (Hansenula polymorpha): URA3, Orotidine 5'-phosphate decarboxylase (Q06375; by sequence model)
- Pichia kudriavzevii (Yeast) (Issatchenkia orientalis): URA3, Orotidine 5'-phosphate decarboxylase (Q6IUR4; by sequence model)
- Polaromonas naphthalenivorans (strain CJ2): pyrF, Orotidine 5'-phosphate decarboxylase (A1VU11; by sequence model)
- Pongo abelii (Sumatran orangutan) (Pongo pygmaeus abelii): UMPS, Uridine 5'-monophosphate synthase (Q5R514; physiological direction left-to-right; by similarity)
- Porphyromonas gingivalis (strain ATCC 33277 / DSM 20709 / CIP 103683 / JCM 12257 / NCTC 11834 / 2561): pyrF, Orotidine 5'-phosphate decarboxylase (B2RME4; by sequence model)
- Porphyromonas gingivalis (strain ATCC BAA-308 / W83): pyrF, Orotidine 5'-phosphate decarboxylase (Q7MXT6; by sequence model)
- Prochlorococcus marinus (strain AS9601): pyrF, Orotidine 5'-phosphate decarboxylase (A2BSQ0; by sequence model)
- Prochlorococcus marinus (strain MIT 9211): pyrF, Orotidine 5'-phosphate decarboxylase (A9BBV1; by sequence model)
- Prochlorococcus marinus (strain MIT 9215): pyrF, Orotidine 5'-phosphate decarboxylase (A8G6D9; by sequence model)
- Prochlorococcus marinus (strain MIT 9301): pyrF, Orotidine 5'-phosphate decarboxylase (A3PEG2; by sequence model)
- Prochlorococcus marinus (strain MIT 9312): pyrF, Orotidine 5'-phosphate decarboxylase (Q319F9; by sequence model)
- Prochlorococcus marinus (strain MIT 9313): pyrF, Orotidine 5'-phosphate decarboxylase (Q7V5Y2; by sequence model)
- Prochlorococcus marinus (strain MIT 9515): pyrF, Orotidine 5'-phosphate decarboxylase (A2BY35; by sequence model)
- Prochlorococcus marinus (strain NATL1A): pyrF, Orotidine 5'-phosphate decarboxylase (A2C4A1; by sequence model)
- Prochlorococcus marinus (strain NATL2A): pyrF, Orotidine 5'-phosphate decarboxylase (Q46JD8; by sequence model)
- Prochlorococcus marinus (strain SARG / CCMP1375 / SS120): pyrF, Orotidine 5'-phosphate decarboxylase (Q7VAP8; by sequence model)
- Prochlorococcus marinus subsp. pastoris (strain CCMP1986 / NIES-2087 / MED4): pyrF, Orotidine 5'-phosphate decarboxylase (Q7V0D8; by sequence model)
- Proteus mirabilis (strain HI4320): pyrF, Orotidine 5'-phosphate decarboxylase (B4EW04; by sequence model)
- Pseudoalteromonas atlantica (strain T6c / ATCC BAA-1087): pyrF, Orotidine 5'-phosphate decarboxylase (Q15T09; by sequence model)
- Pseudoalteromonas translucida (strain TAC 125): pyrF, Orotidine 5'-phosphate decarboxylase (Q3IGA7; by sequence model)
- Pseudomonas aeruginosa (strain ATCC 15692 / DSM 22644 / CIP 104116 / JCM 14847 / LMG 12228 / 1C / PRS 101 / PAO1): pyrF, Orotidine 5'-phosphate decarboxylase (Q59654; by sequence model)
- Pseudomonas aeruginosa (strain LESB58): pyrF, Orotidine 5'-phosphate decarboxylase (B7V800; by sequence model)
- Pseudomonas aeruginosa (strain UCBPP-PA14): pyrF, Orotidine 5'-phosphate decarboxylase (Q02P38; by sequence model)
- Pseudomonas entomophila (strain DSM 28517 / CCUG 61470 / CECT 7985 / L48): pyrF, Orotidine 5'-phosphate decarboxylase (Q1ID82; by sequence model)
- Pseudomonas fluorescens (strain ATCC BAA-477 / NRRL B-23932 / Pf-5): pyrF, Orotidine 5'-phosphate decarboxylase (Q4KFV3; by sequence model)
- Pseudomonas fluorescens (strain Pf0-1): pyrF, Orotidine 5'-phosphate decarboxylase (Q3K8H1; by sequence model)
- Pseudomonas fluorescens (strain SBW25): pyrF, Orotidine 5'-phosphate decarboxylase (C3K758; by sequence model)
